Relations of Homo sapiens HLA-DRA in NCI Pathway Interaction Database, through Pathway Commons
Pathway Commons derived these pairs by rule from the database's reactions. Any PMIDs belong to those reactions, and may not test the pair.

HLA-DRA catalyses a step that follows the step catalysed by AGT [PMID 1883394, 8125934, 9846481, 10677043, 11287959, 11355880 and 11 more]; PTP4A3 [PMID 1883394, 8125934, 9846481, 10677043, 11287959, 11355880 and 11 more].